Kinetic measurements of one enzymatic reaction
Gibberella fujikuroi: polygalacturonase (EC 3.2.1.15), PGA (Q07181). Source: Study of the mode of action of endopolygalacturonase from Fusarium moniliforme (PMID 11410340).
  - forward direction; rate law Michaelis-Menten; recombinant; pH 4, 30 °C; kcat/Km(Pectate) 1.56e+06 M^-1 s^-1, concentration(Pectate) 0.0005 to 0.01 M, kcat 81.1 s^-1, Vmax 0.001622 katal g^-1, Km(Pectate) 5.2e-08 M, specific enz. activity 2.5e-06 katal l^-1
  - forward direction; rate law Michaelis-Menten; recombinant; pH 4, 30 °C; kcat/Km(Pectate) 4.622e+06 M^-1 s^-1, Vmax 0.002126 katal g^-1, specific enz. activity 2.5e-06 katal l^-1, concentration(Pectate) 0.0005 to 0.01 M, kcat 106.3 s^-1, Km(Pectate) 2.3e-08 M

Reaction: H2O + Pectate <-> Pectate + Digalacturonate (SABIO-RK)